Equation: (1H-pyrrole-2-carbonyl)-[peptidyl-carrier protein] + 3 bromide + 3 FADH2 + 3 O2 = (3,4,5-tribromo-1H-pyrrole-2-carbonyl)-[peptidyl-carrier protein] + 3 FAD + 6 H2O
Left side:
- (1H-pyrrole-2-carbonyl)-[peptidyl-carrier protein]: GENERIC:14110; reactive part O-[S-(1H-pyrrole-2-carbonyl)pantetheine-4'-phosphoryl]serine residue (CHEBI:138623)
- 3 x bromide: CHEBI:15858; formula Br, charge -1; SMILES [Br-]
- 3 x FADH2 [FADH2(2−)]: CHEBI:58307; formula C27H33N9O15P2, charge -2; SMILES Cc1cc2c(cc1C)N(C[C@H](O)[C@H](O)[C@H](O)COP(=O)([O-])OP(=O)([O-])OC[C@H]1O[C@@H](n3cnc4c(N)ncnc43)[C@H](O)[C@@H]1O)c1[nH]c(=O)[nH]c(=O)c1N2
- 3 x O2 [dioxygen]: CHEBI:15379; formula O2, charge 0; SMILES O=O
Right side:
- (3,4,5-tribromo-1H-pyrrole-2-carbonyl)-[peptidyl-carrier protein]: GENERIC:14550; reactive part O-[S-(3,4,5-tribromopyrrole-2-carbonyl)pantetheine-4'-phosphoryl]serine residue (CHEBI:140456)
- 3 x FAD [FAD(3−)]: CHEBI:57692; formula C27H30N9O15P2, charge -3; SMILES Cc1cc2nc3c(=O)[n-]c(=O)nc-3n(C[C@H](O)[C@H](O)[C@H](O)COP(=O)([O-])OP(=O)([O-])OC[C@H]3O[C@@H](n4cnc5c(N)ncnc54)[C@H](O)[C@@H]3O)c2cc1C
- 6 x H2O [water]: CHEBI:15377; formula H2O, charge 0; SMILES O
Reaction SMILES (left to right): *N[C@@H](COP(=O)([O-])OCC(C)(C)[C@@H](O)C(=O)NCCC(=O)NCCSC(=O)C1=CC=CN1)C(*)=O.[Br-].[Br-].[Br-].CC1=CC2=C(C=C1C)N(C[C@H](O)[C@H](O)[C@H](O)COP(=O)([O-])OP(=O)([O-])OC[C@H]1O[C@@H](N3C=NC4=C3N=CN=C4N)[C@H](O)[C@@H]1O)C1=C(N2)C(=O)NC(=O)N1.CC1=CC2=C(C=C1C)N(C[C@H](O)[C@H](O)[C@H](O)COP(=O)([O-])OP(=O)([O-])OC[C@H]1O[C@@H](N3C=NC4=C3N=CN=C4N)[C@H](O)[C@@H]1O)C1=C(N2)C(=O)NC(=O)N1.CC1=CC2=C(C=C1C)N(C[C@H](O)[C@H](O)[C@H](O)COP(=O)([O-])OP(=O)([O-])OC[C@H]1O[C@@H](N3C=NC4=C3N=CN=C4N)[C@H](O)[C@@H]1O)C1=C(N2)C(=O)NC(=O)N1.O=O.O=O.O=O>>*N[C@@H](COP(=O)([O-])OCC(C)(C)[C@@H](O)C(=O)NCCC(=O)NCCSC(=O)C1=C(Br)C(Br)=C(Br)N1)C(*)=O.CC1=CC2=C(C=C1C)N(C[C@H](O)[C@H](O)[C@H](O)COP(=O)([O-])OP(=O)([O-])OC[C@H]1O[C@@H](N3C=NC4=C3N=CN=C4N)[C@H](O)[C@@H]1O)C1=NC(=O)[N-]C(=O)C1=N2.CC1=CC2=C(C=C1C)N(C[C@H](O)[C@H](O)[C@H](O)COP(=O)([O-])OP(=O)([O-])OC[C@H]1O[C@@H](N3C=NC4=C3N=CN=C4N)[C@H](O)[C@@H]1O)C1=NC(=O)[N-]C(=O)C1=N2.CC1=CC2=C(C=C1C)N(C[C@H](O)[C@H](O)[C@H](O)COP(=O)([O-])OP(=O)([O-])OC[C@H]1O[C@@H](N3C=NC4=C3N=CN=C4N)[C@H](O)[C@@H]1O)C1=NC(=O)[N-]C(=O)C1=N2.[H]O[H].[H]O[H].[H]O[H].[H]O[H].[H]O[H].[H]O[H]
Status: approved, chemically balanced.

Enzymes curated in Swiss-Prot (1 proteins, 1 organisms):
- Pseudoalteromonas luteoviolacea (strain 2ta16): bmp2 (V4HJ70; physiological direction left-to-right; experimental; PMID:24974229)

Literature: PMID:24974229

Enzyme classification: EC 1.14.19.57, 1H-pyrrole-2-carbonyl-[peptidyl-carrier protein] brominase
Cross-references: MetaCyc RXN-19072; KEGG R12030
Comment: Multi-step reaction: RHEA:56472 + RHEA:56476 + RHEA:56480
Rhea entry RHEA:56468.
